Ortholog: erythritol kinase (D-erythritol 1-phosphate-forming)
KEGG ortholog K00862
Symbol: eryA
EC: 2.7.1.215

Reactions catalysed
  ATP + Erythritol <=> ADP + D-Erythritol 1-phosphate (R11536)

Functional classification
  KEGG Orthology (KO) > Not Included in Pathway or Brite > Unclassified: metabolism > Enzymes with EC numbers
  Enzymes > 2. Transferases > 2.7  Transferring phosphorus-containing groups > 2.7.1  Phosphotransferases with an alcohol group as acceptor > 2.7.1.215  erythritol kinase (D-erythritol 1-phosphate-forming)

Cross-references
  COG: COG1070

References
  Lillo AM et al. Functional expression and characterization of EryA, the erythritol kinase of Brucella abortus, and enzymatic synthesis of L-erythritol-4-phosphate. Bioorg Med Chem Lett 13:737-9 (2003) PMID:12639570
